Automatic matches of the figure's words to Homo sapiens gene names (unchecked): MSC, RHOA, MCC, LATS1, LATS2, DKK1, AXL, ANKRD1, TAOK2, TAOK3, TAOK1, MST1, SAV1, AIP

Caption: YAP and TAZ mechanotransduction in stem cell biology. A variety of mechanisms of YAP/TAZ regulation via the Hippo pathway and cross-talk with other signaling pathways have been identified. YAP/TAZ, yes-associated protein/transcriptional coactivator with PDZ-binding motif; F-actin, filamentous actin; TAOK, TAO kinase; SAV, Salvador family; WW-domain-containing protein; LATS, large tumor suppressor kinase; MOB, MOB kinase activator; TEAD, the transcriptional enhanced associate domain; MAP4K4, mitogen-activated protein kinase kinase kinase kinase 4; MST1/2, macrophage stimulating 1/2.
Paper: Regulation and mechanism of YAP/TAZ in the mechanical microenvironment of stem cells. Ying Li, et al. Mol Med Rep. 2021 Sep;24(3):626. PMC8281348, F9
Pathway figure: Regulation and mechanism of YAP/TAZ in the mechanical microenvironment of stem cells
